ZNF557 (Homo sapiens): relations recorded in Comparative Toxicogenomics Database
Pathway Commons computed the links between genes from records about chemicals. Many just mean that two genes share a chemical or a treatment in the cited papers.

ZNF557 is affected by 2-methylcholine [PMID 21179406]; CGP 52608 [PMID 28238834]; N(alpha)-methyl-L-tryptophan [PMID 31054353]; Resveratrol [PMID 23557933]; acrylamide [PMID 32763439]; atrazine [PMID 22378314]; benzo[a]pyrene [PMID 21632981, 27901495]; cadmium atom [PMID 35301059]; carbamazepine [PMID 25979313]; cisplatin [PMID 27392435]; copper(II) oxide [PMID 22077320]; copper(II) sulfate [PMID 19549813]; doxorubicin [PMID 29803840]; ethyl methanesulfonate [PMID 23649840]; formaldehyde [PMID 20655997]; geraniol [PMID 27683099]; hydrogen peroxide [PMID 21179406]; methyl methanesulfonate [PMID 23649840]; methylmercury chloride [PMID 28001369]; nickel atom [PMID 24768652, 25583101]; quercetin [PMID 21632981]; resorcinol [PMID 22623647]; urethane [PMID 28818685]; valproic acid [PMID 23179753].
ZNF557 is in a complex with RORA.